Caption: Hypothetical pathway for flagellin glycosylation and LPS modification in A. caviae Sch3N. The biosynthetic pathway to Pse5Ac7Ac is based on the predicted functions of the A. caviae proteins compared with those elucidated for C. jejuni and H. pylori proteins (, ). The activated form of Pse5Ac7Ac, CMP-Pse5Ac7Ac, is then either transferred onto the flagellin by an unknown mechanism or is predicted to be transferred onto a sugar-antigen carrier lipid (ACL) by Lst to create an LPS O-antigen unit, and this O-antigen unit is subsequently transported across the cytoplasmic membrane by Lsg.
Paper: An Aeromonas caviae Genomic Island Is Required for both O-Antigen Lipopolysaccharide Biosynthesis and Flagellin Glycosylation  . S. Mohammed B. Tabei, et al. J Bacteriol. 2009 Apr;191(8):2851-2863. PMC2668420, F7
Pathway figure: Hypothetical pathway for flagellin glycosylation and LPS modification in A
